Category: Bcl-2 (Bcl-2)
Organism: Homo sapiens
Source: TCDB, family

Members (7):
1. B4DG83, BAK1, BAX, BCL2, BCL2L1, BCL2L2, BOK